Left side:
- iodide: CHEBI:16382; formula I, charge -1; SMILES [I-]
- L-tyrosine [L-tyrosine zwitterion]: CHEBI:58315; formula C9H11NO3, charge 0; SMILES [NH3+][C@@H](Cc1ccc(O)cc1)C(=O)[O-]
- NADP(+) [NADP(3−)]: CHEBI:58349; formula C21H25N7O17P3, charge -3; SMILES NC(=O)c1ccc[n+]([C@@H]2O[C@H](COP(=O)([O-])OP(=O)([O-])OC[C@H]3O[C@@H](n4cnc5c(N)ncnc54)[C@H](OP(=O)([O-])[O-])[C@@H]3O)[C@@H](O)[C@H]2O)c1
Right side:
- 3-iodo-L-tyrosine [3-iodo-L-tyrosine zwitterion]: CHEBI:59898; formula C9H10INO3, charge 0; SMILES [NH3+][C@@H](Cc1ccc(O)c(I)c1)C(=O)[O-]
- NADPH [NADPH(4−)]: CHEBI:57783; formula C21H26N7O17P3, charge -4; SMILES NC(=O)C1=CN([C@@H]2O[C@H](COP(=O)([O-])OP(=O)([O-])OC[C@H]3O[C@@H](n4cnc5c(N)ncnc54)[C@H](OP(=O)([O-])[O-])[C@@H]3O)[C@@H](O)[C@H]2O)C=CC1
Reaction SMILES (left to right): [I-].[NH3+][C@@H](CC1=CC=C(O)C=C1)C(=O)[O-].NC(=O)C1=CC=C[N+]([C@@H]2O[C@H](COP(=O)([O-])OP(=O)([O-])OC[C@H]3O[C@@H](N4C=NC5=C4N=CN=C5N)[C@H](OP(=O)([O-])[O-])[C@@H]3O)[C@@H](O)[C@H]2O)=C1>>[NH3+][C@@H](CC1=CC=C(O)C(I)=C1)C(=O)[O-].NC(=O)C1=CN([C@@H]2O[C@H](COP(=O)([O-])OP(=O)([O-])OC[C@H]3O[C@@H](N4C=NC5=C4N=CN=C5N)[C@H](OP(=O)([O-])[O-])[C@@H]3O)[C@@H](O)[C@H]2O)C=CC1
Status: approved, chemically balanced.

Enzymes curated in Swiss-Prot (12 proteins, 12 organisms):
- Drosophila melanogaster (Fruit fly): Iyd, Iodotyrosine deiodinase (E1JIB2; physiological direction right-to-left; experimental; PMID:27643701)
- Haliscomenobacter hydrossis (strain ATCC 27775 / DSM 1100 / LMG 10767 / O): IYD, Iodotyrosine deiodinase (F4KU78; physiological direction right-to-left; experimental; PMID:28157283)
- Homo sapiens (Human): IYD, Iodotyrosine deiodinase 1 (Q6PHW0; physiological direction right-to-left; experimental; PMID:15289438, PMID:18434651, PMID:25395621, PMID:28157283)
- Mus musculus (Mouse): Iyd, Iodotyrosine deiodinase 1 (Q9DCX8; physiological direction right-to-left; experimental; PMID:22238141)
- Thermotoga neapolitana (strain ATCC 49049 / DSM 4359 / NBRC 107923 / NS-E): IYD, Iodotyrosine deiodinase (B9K712; physiological direction right-to-left; experimental; PMID:34748729)
- Danio rerio (Zebrafish) (Brachydanio rerio): iyd, Iodotyrosine deiodinase (E7FDV5; physiological direction right-to-left; by similarity)
- Daphnia pulex (Water flea): DAPPUDRAFT_205384, Iodotyrosine deiodinase (E9FR69; physiological direction right-to-left; by similarity)
- Hydra vulgaris (Hydra) (Hydra attenuata): IYD, Iodotyrosine deiodinase (T2MBC4; physiological direction right-to-left; by similarity)
- Nematostella vectensis (Starlet sea anemone): v1g105379, Iodotyrosine deiodinase (A7S5D9; physiological direction right-to-left; by similarity)
- Pongo abelii (Sumatran orangutan) (Pongo pygmaeus abelii): IYD, Iodotyrosine deiodinase 1 (Q5REW1; physiological direction right-to-left; by similarity)
- Rattus norvegicus (Rat): Iyd, Iodotyrosine deiodinase 1 (Q5BK17; physiological direction right-to-left; by similarity)
- Sus scrofa (Pig): IYD, Iodotyrosine deiodinase 1 (Q6TA49; physiological direction right-to-left; by similarity)

Literature: PMID:25395621, PMID:27643701, PMID:34748729, PMID:22238141, PMID:16316988, PMID:19436071, PMID:15289438, PMID:4394169, PMID:18434651, PMID:19777994

These participants make up RHEA:27453: iodide + L-tyrosine + NADP(+) = 3-iodo-L-tyrosine + NADPH
Cross-references: MetaCyc RXN-11330; Reactome R-HSA-209921.3; KEGG R09521
Comment: RHEA:27453 part of RHEA:32479
